Automatic matches of the figure's words to Homo sapiens gene names (unchecked): C2, PRL

Caption: Biosynthesis and accumulation of anthocyanins in maize. (A) Phenylpropanoid biosynthetic pathway leading to the production of anthocyanins. Genes (enzymes) in the pathway are: pal (PAL), phenylalanine-ammonia lyase; c4h (C4H), cinnamic acid hydroxylase; 4cl (4CL), 4-coumaryl:CoA ligase; c2 (CHS), chalcone synthase; chi1 (CHI), chalcone isomerase; f3h (F3H), flavanone 3-hydroxylase; pr1 (F3′H), flavonoid 3′-hydroxylase (* = based on enzyme activity assay); a1 (DFR), dihydroflavanone reductase; a2 (AS), anthocyanidin synthase; bz1 (UFGT), UDP-glucose flavonoid 3-O-glucosyltransferase; and bz2 (GST), glutathione S-transferase. (B) Close-up photos show red and purple aleurones in kernels of pr1 and Pr1 ears, respectively.
Paper: Identification of the Pr1 Gene Product Completes the Anthocyanin Biosynthesis Pathway of Maize. Mandeep Sharma, et al. Genetics. 2011 May;188(1):69-79. PMC3120156, F1
Pathway figure: Biosynthesis and accumulation of anthocyanins
